ferrous chloride
Rattus norvegicus, Comparative Toxicogenomics Database, MeSH C029451

Interactions in context:
- ferrous chloride inhibits the reaction [Dithionite results in decreased activity of ACP5 protein] (PMID 6886379)

Effects on cell and tissue processes:
- 2,3,5-trimethyl-6-(12-hydroxy-5,10-dodecadiynyl)-1,4-benzoquinone inhibits the reaction [[ferrous chloride co-treated with Ascorbic Acid] results in increased lipid oxidation], in Brain, Subcellular Fractions (PMID 23238474)
- 2,3,5-trimethyl-6-(12-hydroxy-5,10-dodecadiynyl)-1,4-benzoquinone inhibits the reaction [[[ferrous chloride co-treated with Ascorbic Acid] results in increased lipid oxidation] which results in increased abundance of Thiobarbituric Acid Reactive Substances], in Brain, Subcellular Fractions (PMID 23238474)
- baicalein inhibits the reaction [[ferrous chloride co-treated with Ascorbic Acid] results in increased lipid oxidation], in Brain, Subcellular Fractions (PMID 23238474)
- baicalein inhibits the reaction [[[ferrous chloride co-treated with Ascorbic Acid] results in increased lipid oxidation] which results in increased abundance of Thiobarbituric Acid Reactive Substances], in Brain, Subcellular Fractions (PMID 23238474)
- BW B70C inhibits the reaction [[ferrous chloride co-treated with Ascorbic Acid] results in increased lipid oxidation], in Brain, Subcellular Fractions (PMID 23238474)
- BW B70C inhibits the reaction [[[ferrous chloride co-treated with Ascorbic Acid] results in increased lipid oxidation] which results in increased abundance of Thiobarbituric Acid Reactive Substances], in Brain, Subcellular Fractions (PMID 23238474)
- [ferrous chloride co-treated with Ascorbic Acid] results in increased lipid oxidation, in Brain, Subcellular Fractions (PMID 23238474)
- [[ferrous chloride co-treated with Ascorbic Acid] results in increased lipid oxidation] which results in increased abundance of Thiobarbituric Acid Reactive Substances, in Brain, Subcellular Fractions (PMID 23238474)
- Masoprocol inhibits the reaction [[ferrous chloride co-treated with Ascorbic Acid] results in increased lipid oxidation], in Brain, Subcellular Fractions (PMID 23238474)
- Masoprocol inhibits the reaction [[[ferrous chloride co-treated with Ascorbic Acid] results in increased lipid oxidation] which results in increased abundance of Thiobarbituric Acid Reactive Substances], in Brain, Subcellular Fractions (PMID 23238474)
- Resveratrol inhibits the reaction [[ferrous chloride co-treated with Ascorbic Acid] results in increased lipid oxidation], in Brain, Subcellular Fractions (PMID 23238474)
- Resveratrol inhibits the reaction [[[ferrous chloride co-treated with Ascorbic Acid] results in increased lipid oxidation] which results in increased abundance of Thiobarbituric Acid Reactive Substances], in Brain, Subcellular Fractions (PMID 23238474)
- zileuton inhibits the reaction [[ferrous chloride co-treated with Ascorbic Acid] results in increased lipid oxidation], in Brain, Subcellular Fractions (PMID 23238474)
- zileuton inhibits the reaction [[[ferrous chloride co-treated with Ascorbic Acid] results in increased lipid oxidation] which results in increased abundance of Thiobarbituric Acid Reactive Substances], in Brain, Subcellular Fractions (PMID 23238474)
- 6-hydroxy-2,5,7,8-tetramethylchroman-2-carboxylic acid inhibits the reaction [[Hydrogen Peroxide co-treated with ferrous chloride co-treated with Ascorbic Acid] results in increased membrane lipid catabolic process], in Prosencephalon, Synapses, Cell Membrane (PMID 9139234)
- ferrous chloride results in increased membrane lipid catabolic process (PMID 7288501)
- [Hydrogen Peroxide co-treated with ferrous chloride co-treated with Ascorbic Acid] results in increased membrane lipid catabolic process, in Prosencephalon, Synapses, Cell Membrane (PMID 9139234)
- Vitamin E deficiency promotes the reaction [ferrous chloride results in increased membrane lipid catabolic process] (PMID 7288501)
- 6-hydroxy-2,5,7,8-tetramethylchroman-2-carboxylic acid inhibits the reaction [[ferrous chloride co-treated with Ascorbic Acid] results in increased protein oxidation], in Brain, Subcellular Fractions (PMID 23238474)
- baicalein inhibits the reaction [[ferrous chloride co-treated with Ascorbic Acid] results in increased protein oxidation], in Brain, Subcellular Fractions (PMID 23238474)
- BW B70C inhibits the reaction [[ferrous chloride co-treated with Ascorbic Acid] results in increased protein oxidation], in Brain, Subcellular Fractions (PMID 23238474)
- [ferrous chloride co-treated with Ascorbic Acid] results in increased protein oxidation, in Brain, Subcellular Fractions (PMID 23238474)
- Masoprocol inhibits the reaction [[ferrous chloride co-treated with Ascorbic Acid] results in increased protein oxidation], in Brain, Subcellular Fractions (PMID 23238474)
- Resveratrol inhibits the reaction [[ferrous chloride co-treated with Ascorbic Acid] results in increased protein oxidation], in Brain, Subcellular Fractions (PMID 23238474)
- zileuton inhibits the reaction [[ferrous chloride co-treated with Ascorbic Acid] results in increased protein oxidation], in Brain, Subcellular Fractions (PMID 23238474)
